# putative frv operon regulatory protein
KEGG ortholog K18531
Symbol: frvR

Functional classification:
KEGG Orthology (KO) > Brite Hierarchies > Protein families: genetic information processing > Transcription factors
Transcription factors > Prokaryotic type > Other transcription factors > BglG family

Genes in model organisms:
Escherichia coli K-12 MG1655: frvR

Cross-references:
COG: COG3711 COG1762

References:
Reizer J et al. Novel phosphotransferase system genes revealed by bacterial genome analysis: unique, putative fructose- and glucoside-specific systems. Protein Sci 3:440-50 (1994) PMID:8019415
